EC 2.5.1.93: 4-hydroxybenzoate geranyltransferase (BRENDA)
Reaction: geranyl diphosphate + 4-hydroxybenzoate = 3-geranyl-4-hydroxybenzoate + diphosphate
Class: Transferases > Transferring alkyl or aryl groups, other than methyl groups > Transferring alkyl or aryl groups, other than methyl groups (only sub-subclass identified to date)
Synonyms: 4HB geranyltransferase, 4HB:geranyltransferase, geranyl diphosphate:4-hydroxybenzoate geranyltransferase, LePGT-1, LePGT-2, LePGT1, p-hydroxybenzoate geranyltransferase, p-hydroxybenzoate-m-geranyltransferase, PGT, PHB geranyltransferase
KEGG pathways: Biosynthesis of secondary metabolites; Ubiquinone and other terpenoid-quinone biosynthesis
MetaCyc pathways: shikonin biosynthesis

Gaisser, S.; Heide, L. Inhibition and regulation of shikonin biosynthesis in suspension cultures of Lithospermum (1996), Phytochemistry, 41, 1065-1072.
Organisms: Lithospermum erythrorhizon
Inhibitors (-): blue light effectively represses the PHB geranyltransferase activity
Expression: down-regulated (blue light represses activity); up-regulated (white light induces activity)
Source tissue: callus culture (derived from germinating seeds)
Names used: p-hydroxybenzoate geranyltransferase; PHB geranyltransferase

Ohara, K.; Muroya, A.; Fukushima, N.; Yazaki, K. Functional characterization of LePGT1, a membrane-bound prenyltransferase involved in the geranylation of p-hydroxybenzoic acid (2009), Biochem. J., 421, 231-241.
Organisms: Lithospermum erythrorhizon
Protein: PGT-1 (Q8W405)
Natural substrates and products: geranyl diphosphate + 4-hydroxybenzoate -> 3-geranyl-4-hydroxybenzoate + diphosphate (regulatory enzyme for the biosynthesis of shikonin, a naphthoquinone pigment)
Substrates and products: geranyl diphosphate + 4-hydroxybenzoate -> 3-geranyl-4-hydroxybenzoate + diphosphate (LePGT1 can utilize only geranyl diphosphate as its prenyl substrate)
KM: 0.0022 mM for geranyl diphosphate (pH 7.6, 30°C, mutant enzyme D208E); 0.0213 mM for 4-hydroxybenzoate (pH 7.6, 30°C, mutant enzyme D212E); 0.0295 mM for geranyl diphosphate (pH 7.6, 30°C, wild-type enzyme); 0.0305 mM for 4-hydroxybenzoate (pH 7.6, 30°C, mutant enzyme D208E); 0.0365 mM for geranyl diphosphate (pH 7.6, 30°C, mutant enzyme D212E); 0.0664 mM for 4-hydroxybenzoate (pH 7.6, 30°C, wild-type enzyme)
Localisation: membrane
Variants: D208A (no activity); D211A (enzyme activity is 1.12% of wild-type activity); D212A (enzyme activity is 0.11% of wild-type activity); D84A (enzyme activity is 1.28% of wild-type activity); D87A (no activity); D91A (no activity); K152A (enzyme activity is 0.15% of wild-type activity); K229A (enzyme activity is 12.9% of wild-type activity); the amino acid residues of LePGT1 critical for the enzymatic activity and the region responsible for the binding of the substrates are elucidated by mutational analysis. Substrate specificity is analysed using chimeric enzymes derived from LePGT1 and UbiA (EC 2.5.1.39). In vitro and in vivo analysis of the chimeras suggests that the determinant region for this specificity is within 130 amino acids of the N-terminal; N83A (enzyme activity is 0.82% of wild-type activity); Q207A (enzyme activity is 2.31% of wild-type activity); R153A (enzyme activity is 81.6% of wild-type activity); R76A (enzyme activity is 0.26% of wild-type activity); R96A (enzyme activity is 0.22% of wild-type activity); S219A (enzyme activity is 14.7% of wild-type activity)
pH optimum: 7.6 (assay at)
Temperature optimum: 30 °C (assay at)
Cloning: all point mutants and chimeric enzymes are constitutively expressed in Saccharomyces cerevisiae containing a disrupted copy of the COQ2 gene
Names used: LePGT1

Yazaki, K.; Kunihisa, M.; Fujisaki, T.; Sato, F. Geranyl diphosphate:4-hydroxybenzoate geranyltransferase from Lithospermum erythrorhizon. Cloning and characterization of a ket enzyme in shikonin biosynthesis (2001), J. Biol. Chem., 277, 6240-6246.
Organisms: Lithospermum erythrorhizon
Protein: PGT-2 (Q8W404), PGT-1 (Q8W405)
Natural substrates and products: geranyl diphosphate + 4-hydroxybenzoate -> 3-geranyl-4-hydroxybenzoate + diphosphate
Substrates and products: geranyl diphosphate + 4-hydroxybenzoate -> 3-geranyl-4-hydroxybenzoate + diphosphate (the enzyme accepts only geranyl diphosphate and not dimethylallyl diphosphate, farnesyl diphosphate, or geranylgeranyl diphosphate as the substrate); geranyl diphosphate + 4-hydroxybenzoate -> 3-geranyl-4-hydroxybenzoate + diphosphate (the enzyme accepts only geranyl-diphosphate and not dimethylallyl diphosphate, farnesyl diphosphate, or geranylgeranyl diphosphate as the substrate)
KM: 0.0051 mM for geranyl diphosphate; 0.0103 mM for 4-hydroxybenzoate; 0.0459 mM for geranyl diphosphate; 0.0538 mM for 4-hydroxybenzoate
Source tissue: root (the mRNA of the LePGT-1 gene is undetectable in aerial plant tissues, and is exclusively detected in root tissues, similar to shikonin accumulation); root (the mRNA of the LePGT-2 gene is undetectable in aerial plant tissues, and is exclusively detected in root tissues, similar to shikonin accumulation)
Cloning: functional expression of LePGTs in a yeast COQ2 disruptant
Names used: 4HB:geranyltransferase; geranyl diphosphate:4-hydroxybenzoate geranyltransferase; LePGT-1; LePGT-2

Yamaga, Y.; Nakanishi, K.; Fukui, H.; Tabata, M. Intracellular localization of p-hydroxybenzoate geranyltransferase, a key enzyme involved in shikonin biosynthesis (1993), Phytochemistry, 32, 633-636.
Organisms: Lithospermum erythrorhizon
Protein: Sieb. et Zucc.
Localisation: endoplasmic reticulum
Names used: p-hydroxybenzoate geranyltransferase; PHB geranyltransferase

Mühlenweg, A.; Melzer, M.; Li, S.M.; Heide, L. 4-Hydroxybenzoate 3-geranyltransferase from Lithospermum erythrorhizon: purification of a plant membrane-bound prenyltransferase (1998), Planta, 205, 407-413.
Organisms: Lithospermum erythrorhizon
Protein: Sieb. et Zucc.
Natural substrates and products: geranyl diphosphate + 4-hydroxybenzoate -> 3-geranyl-4-hydroxybenzoate + diphosphate (regulatory enzyme in the biosynthesis of shikonin)
Substrates and products: geranyl diphosphate + 4-hydroxybenzoate -> 3-geranyl-4-hydroxybenzoate + diphosphate (the enzyme is highly specific for geranyl diphosphate and 4-hydroxybenzoate)
Metals and ions: Mg2+ (required, optimal concentration: 20-50 mM)
Inhibitors (-): 4-chloro-mercuriphenylsulfonic acid (0.1 mM, completely inhibits 4HB geranyltransferase activity); Digitonin; iodoacetamide (10 mM, completely inhibits 4HB geranyltransferase activity); N-Methylmaleimide (10 mM, completely inhibits 4HB geranyltransferase activity)
KM: 0.0138 mM for geranyl diphosphate (pH 7.8, 37°C); 0.0184 mM for 4-hydroxybenzoate (pH 7.8, 37°C)
Specific activity: 1.32 µmol/min/mg
Function: physiological function (regulatory enzyme in the biosynthesis of shikonin)
Source tissue: cell suspension culture
Molecular weight: 341000 Da (gel filtration)
pH optimum: 7.7 (in Bis-Tris-HCl buffer); 8.5 (in Tris-HCl buffer)
pH range: 6.2-9.3 (half-maximal activity at pH 6.2 and at pH 9.3, Tris-HCl buffer)
Temperature optimum: 46 °C
Temperature range: 35-63 °C (half-maximal activity at 35°C and at 63°C)
pH stability: 4 (at pH 4 or 8, all activtiy is lost quickly); 5 (storage at pH 5 or pH 7 results in a loss of activity between 20% and 30% in 8 days); 6 (at pH 6, the enzyme can be stored in the presence of 1.5 mM digitonin, 10% glycerol and 2 mM DTT at 4°C for two weeks with minimal loss of activity); 7 (storage at pH 5 or pH 7 results in a loss of activity between 20% and 30% in 8 days); 8 (at pH 4 or 8, all activtiy is lost quickly)
Storage: -20°C, in the presence of 10% glycerol, frozen enzyme preparations are stable upon storage for at least two months. Protease inhibitors directed against serin-, carboxyl-, and metalloproteases such as PMSF, 1,2-epoxy-3-(4-nitrophenoxy)-propane or EGTA do not increase the stability of the enzyme solution.
Purification: Of various detergents examined, digitonin is the most suitable for the solubilization of the enzyme
Names used: 4HB geranyltransferase

Singh, R.S.; Gara, R.K.; Bhardwaj, P.K.; Kaachra, A.; Malik, S.; Kumar, R.; Sharma, M.; Ahuja, P.S.; Kumar, S. Expression of 3-hydroxy-3-methylglutaryl-CoA reductase, p-hydroxybenzoate-m-geranyltransferase and genes of phenylpropanoid pathway exhibits positive correlation with shikonins content in arnebia [Arnebia euchroma (Royle) Johnston] (2010), BMC Mol. Biol., 11, 88.
Organisms: Arnebia euchroma
Natural substrates and products: geranyl diphosphate + 4-hydroxybenzoate -> 3-geranyl-4-hydroxybenzoate + diphosphate
Function: metabolism (the enzyme catalyzes a key step in the geranyl diphosphate pathway for shikonins biosynthesis, and its couples the mevalonate and the diphosphate pathways, overview)
Expression: down-regulated (mevinolin downregulates PGT in vivo)
Source tissue: cell suspension culture
Cloning: PGT expression analysis
Names used: p-hydroxybenzoate-m-geranyltransferase; PGT

Wu, H.; Bennett, G.N.; San, K.Y. Metabolic control of respiratory levels in coenzyme Q biosynthesis-deficient Escherichia coli strains leading to fine-tune aerobic lactate fermentation (2015), Biotechnol. Bioeng., 112, 1720-1726.
Organisms: Lithospermum erythrorhizon
Protein: PGT-1 (Q8W405) (gene PGT-1 or lepgt)
Natural substrates and products: geranyl diphosphate + 4-hydroxybenzoate -> 3-geranyl-4-hydroxybenzoate + diphosphate
Function: metabolism (the reaction catalyzed by lePGT-1 plays as a competing pathway on two substrates of the Q8 synthesis pathway, namely at IPP and 4-hydroxybenzoate); physiological function (the enzyme is part of a metabolic strategy to further controll the respiratory levels in CoQ8 biosynthesis-deficient Escherichia coli strains, this metabolic strategy can lead to fine-tuning of aerobic lactate accumulation. The lactate and acetate concentrations increase with increasing enzyme levels, as does the cell density, while glucose concentration decreases, overview)
Localisation: membrane
Cloning: recombinant expression in Escherichia coli coenzyme Q8 biosynthesis-deficient strains, HW108 and HW109, which contain mutations in ubiE and ubiG, respectively. Gene lePGT-1 gene is amplified and cloned into the expression vector, pBAD33, to form pBlePGT, the fine-tuning of the expression of lePGT-1 in the ubiquinone-deficient strains, HW108 and HW109, to control the electron transfer chain is investigated by adding different concentrations of the inducer arabinose at 0-20 mM under fully aerobic conditions
Names used: diphosphate:4-hydroxybenzoate geranyltransferase; geranyl diphosphate:4-hydroxybenzoate 3-geranyltransferase; lepgt; PGT-1

Ohara, K.; Mito, K.; Yazaki, K. Homogeneous purification and characterization of LePGT1 - a membrane-bound aromatic substrate prenyltransferase involved in secondary metabolism of Lithospermum erythrorhizon (2013), FEBS J., 280, 2572-2580.
Organisms: Lithospermum erythrorhizon
Protein: PGT-1 (Q8W405) (gene PGT-1)
Natural substrates and products: geranyl diphosphate + 4-hydroxybenzoate -> 3-geranyl-4-hydroxybenzoate + diphosphate
Substrates and products: geranyl diphosphate + 4-hydroxybenzoate -> 3-geranyl-4-hydroxybenzoate + diphosphate (LePGT1 reveals high specificity for PHB to give 3-geranyl-4-hydroxybenzoic acid (100%))
Metals and ions: Co2+ (results in 34.8% of the activity with Mg2+); Fe2+ (results in 15.0% of the activity with Mg2+); Mg2+ (preferred divalent cation, required); Mn2+ (results in 8.54% of the activity with Mg2+); no activity with Ca2+, Cu2+, and Zn2+
Inhibitors (-): 2-hydroxybenzoic acid (10% inhibition); caffeic acid (30% inhibition); catechol (89% inhibition); chlorogenic acid (20% inhibition); homogentisic acid (93% inhibition); hydroquinone (98% inhibition); compounds showing strong competition/inhibition are simple phenols having phenolic OH residues, while carboxylic acid does not seem to influence the enzyme activity. Phenylpropanoid gives no apparent inhibition. No or poor inhibition by benzoate, 2-hydroxybenzoate, 3-hydroxybenzoate, ferulic acid, and 4-coumaric acid
KM: Michaelis-Menten kinetics; 0.0138 mM for geranyl diphosphate (recombinant enzyme, pH 7.0-7.5, 45°C); 0.0184 mM for 4-hydroxybenzoate (recombinant enzyme, pH 7.0-7.5, 45°C)
Specific activity: 0.0665 µmol/min/mg (recombinant enzyme in crude Sf9 cell extract, pH 7.0-7.5, 45°C); 4.68 µmol/min/mg (purified recombinant enzyme, pH 7.0-7.5, 45°C)
Function: LePGT1 is a model membrane-bound aromatic substrate prenyltransferase; physiological function (the enzyme is involved in the biosynthesis of a red naphthoquinone pigment, shikonin)
Localisation: membrane (membrane-bound); microsome
Variants: D212A (site-directed mutagenesis, the mutant shows almost no expression of the recombinant protein); D87A (site-directed mutagenesis, the mutant can be be successfully expressed, but is catalytically inactive); the substitution of aspartate with alanine, especially D87 and D212, causes a dramatic decrease in enzyme activity
Subunits: x * 29000, recombinant His-tagged enzyme, SDS-PAGE; the enzyme contains contains multiple transmembrane alpha-helices
Molecular weight: 29000 Da (x * 29000, recombinant His-tagged enzyme, SDS-PAGE)
pH optimum: 7-7.5 (recombinant enzyme)
Temperature optimum: 45 °C (recombinant enzyme)
Cloning: recombinant expression of C-terminally His-tagged LePGT1 in Spodoptera frugiperda Sf9 cells using the baculovirus transfection method
Purification: recombinant C-terminally His-tagged LePGT1 41.3fold from Spodoptera frugiperda Sf9 cells by improved detergent solubilization with 6 mM sodium deoxycholate, and nickel affinity chromatography
Names used: LePGT1; p-hydroxybenzoate: geranyltransferase; PHB geranyltransferase

Wang, S.; Wang, R.; Liu, T.; Zhan, Z.; Kang, L.; Wang, Y.; Lv, C.; Werck-Reichhart, D.; Guo, L.; Huang, L. Production of 3-geranyl-4-hydroxybenzoate acid in yeast, an important intermediate of shikonin biosynthesis pathway (2017), FEMS Yeast Res., 17, fox065 .
Organisms: Arnebia euchroma
Protein: A0A168S819, A0A168S850, Q0QFI7
Natural substrates and products: geranyl diphosphate + 4-hydroxybenzoate -> 3-geranyl-4-hydroxybenzoate + diphosphate
Cloning: expression in Saccharomyces cerevisiae WAT11U strain and in a high yield monoterpene strain (HMT1). AePGT6 shows higher geranyltransferase activity in yeas than AePGT4 and AePGT
Names used: AePGT; AePGT4; AePGT6; p-hydroxybenzoate:geranyltransferase; PHBA geranyltransferase

Liu, T.; Lv, C.; Wang, S.; Yang, W.; Guo, L. Transcriptome-based gene mining and bioinformatics analysis of p-hydroxybenzoate geranyltransferase genes in Arnebia euchroma (2016), Zhongguo Zhong Yao Za Zhi, 41, 1422-1429 .
Organisms: Arnebia euchroma
Function: evolution the phylogenetic tree shows that 4-hydroxybenzoate geranyltransferase (PGT) and 4-hydroxybenzoate polyprenyltransferase (PPT) belong to two different clades; metabolism the enzyme plays an important role in the biosynthesis pathways of shikonin derivatives
Names used: p-hydroxybenzoate geranyltransferase; PGT